MNXR201473: reaction in the MetaNetX namespace

Reaction: UDP + 3-O-(beta-D-Gal-(1->4)-beta-D-GlcNAc-(1->3)-alpha-L-Fuc)-L-threonyl-[EGF-like domain protein] = UDP-alpha-D-galactose + 3-O-(N-acetyl-beta-D-glucosaminyl-(1->3)-alpha-L-fucosyl)-L-threonyl-[EGF-like domain protein]
Not balanced or not checked.

The same reaction in each source database:
- Rhea 70551: 3-O-(N-acetyl-beta-D-glucosaminyl-(1->3)-alpha-L-fucosyl)-L-threonyl-[EGF-like domain protein] + UDP-alpha-D-galactose = 3-O-(beta-D-Gal-(1->4)-beta-D-GlcNAc-(1->3)-alpha-L-Fuc)-L-threonyl-[EGF-like domain protein] + UDP + H(+)
